Automatic matches of the figure's words to Homo sapiens gene names (unchecked): HRH4, HRH3, GRIA1, OXTR, LEP, HTR1F, VEGFA, UCN, NTS, CRH, ASIP, GRINA, AGRP, TRH

Caption: Classical neurotransmitters of clozapine neighborhood in A auto-layout format and B a gamut of multifunctional molecules identified by IPA core and functional analyses (see table 2). Both graphs are connected via a clozapine bridging hub to emphasize that they are related to the same ‘neighborhood’. Therefore, clozapine ‘outsiders’ were transferred to the B-section of the web. As in figure 2, some ties are not represented in the graph, and all ‘self-referential’ edges, as well as the labels that describe the nature of the relationship between the nodes were omitted to reduce the clutter. Clozapine hub, as well as the size of nodes is overemphasized for visual clarity (their symbols are shown in figure 2). They do not communicate differences of functional hierarchy.ADRA1A-1D, ADRA2A, ADRA2B, ADRA2C = Adrenergic receptor α 1a-1d; α 2a, 2b, 2c; AVP (AVPR1A, AVPR1B, AVPR2) = arginine vasopressin (and its receptors); cAMP = cyclic AMP; CCK = cholecystokinin receptor; CHRM1-M4 = muscarinic receptor, M1-M4; CRH = corticotropin releasing hormone; DRD1-D5 = dopamine D1–D5 receptor; EGR1 = early growth response 1; FOS = viral oncogene homolog; GABA = γ-aminobutyric acid; GH = growth hormone; GRIA1 = glutamate receptor, AMPA 1; GRIN = glutamate receptor, NMDA; HIF1 = hypoxia-inducible factor 1; HRH1–4 = histamine receptor H1-H4; HTR4–7 = 5-hydroxytryptamine receptors 4–7; HTR1A, 1B, 1D, 1F, 2A, 2B, 2C, 3A, 3B, 5A = 5-hydroxytryptamine receptors 1A through 5A; KCNH2 = potassium voltage-gated channel; NE = norepinephrine; NR4A1 = nuclear receptor subfamily 4; NTS = neurotensin; POMC = pro-opiomelanocortin; PRKACB, PRKAR2A, PRKAR2B = protein kinase; PRL = prolactin; SST = somatostatin; TAC1 = tachykinin; substance P; TRH = thyrotropin; VIP = vasoactive intestinal peptide (see also abbreviations in the text and table 1).
Paper: Ingenuity Pathway Analysis of Clozapine-Induced Obesity. Michael Myslobodsky. Obes Facts. 2008 May;1(2):93-102. PMC6452163, Fig. 3
Pathway figure: Classical neurotransmitters of clozapine neighborhood in A auto-layout format and B a gamut of multifunctional molecules identified by IPA core and functional analyses (see table 2)
